Rasgef1a: innate immunity interactions
Curated in InnateDB. Organism: Mus musculus.

Egr2 interacts with Rasgef1a (physical association; Rasgef1a dna). chromatin immunoprecipitation assay, CD4-positive helper T cell, lymphoid tissue, PMID 23548837